Regulon: Cobalamin regulon
Species: Geobacillus kaustophilus HTA426
Database: RegPrecise 3
Biological process: Cobalamin biosynthesis
Effector: Adenosylcobalamin
Regulator family: RF00174
Regulog: Cobalamin - Bacillales
Regulator type: RNA regulatory element
Size: 34 genes in 3 operons
Method: comparative genomics reconstruction; positions are relative to the first gene's start codon

Regulated operons:
Operon nrdA-nrdB
  Element: TCGTTGCGCCAAGCA... at -249 (score 123.9)
  nrdA (GK0911): Ribonucleotide reductase of class Ia (aerobic), alpha subunit (EC 1.17.4.1)
  nrdB (GK0912): Ribonucleotide reductase of class Ia (aerobic), beta subunit (EC 1.17.4.1)
Operon cbiW-cbiM-cbiN-cbiQ-cbiO-cbiH-cbiX-cbiJ-cbiC-cbiD-cbiET-cbiL-cbiF-cbiG-cbiA-cbiP-GK1794-cobT-cobA-btuR
  Element: TAGGCGAGAAACAAA... at -378 (score 117.9)
  cbiW (GK1810): Putative 2Fe-2S ferredoxin CbiW involved in B12 biosynthesis
  cbiM (GK1809): Substrate-specific component CbiM of cobalt ECF transporter
  cbiN (GK1808): Additional substrate-specific component CbiN of cobalt ECF transporter
  cbiQ (GK1807): Transmembrane component CbiQ of energizing module of cobalt ECF transporter
  cbiO (GK1806): ATPase component CbiO of energizing module of cobalt ECF transporter
  cbiH (GK1805): Cobalt-precorrin-3b C17-methyltransferase
  cbiX (GK1804): Sirohydrochlorin cobaltochelatase (EC 4.99.1.3)
  cbiJ (GK1803): Cobalt-precorrin-6x reductase (EC 1.3.1.54)
  cbiC (GK1802): Cobalt-precorrin-8x methylmutase (EC 5.4.1.2)
  cbiD (GK1801): Cobalt-precorrin-6 synthase, anaerobic (EC 2.1.1.-)
  cbiET (GK1800): Cobalt-precorrin-6y C5-methyltransferase (EC 2.1.1.-) / Cobalt-precorrin-6y C15-methyltransferase [decarboxylating] (EC 2.1.1.-)
  cbiL (GK1799): Cobalt-precorrin-2 C20-methyltransferase (EC 2.1.1.130)
  cbiF (GK1798): Cobalt-precorrin-4 C11-methyltransferase (EC 2.1.1.133)
  cbiG (GK1797): Cobalamin biosynthesis protein CbiG
  cbiA (GK1796): Cobyrinic acid A,C-diamide synthase
  cbiP (GK1795): Cobyric acid synthase
  GK1794: Transposase
  cobT (GK1793): Nicotinate-nucleotide--dimethylbenzimidazole phosphoribosyltransferase (EC 2.4.2.21)
  cobA (GK1792): Uroporphyrinogen-III methyltransferase (EC 2.1.1.107)
  btuR (GK1791): Cob(I)alamin adenosyltransferase (EC 2.5.1.17)
Operon btuF-btuC-btuD-cbiZ-cbiB-cobD-cobU-cobS-cobC-cobU2-pduO-cblT-cblS
  Element: CTAAATCAACTCGCA... at -341 (score 122.2)
  btuF (GK2266): Vitamin B12 ABC transporter, B12-binding component BtuF
  btuC (GK2265): Vitamin B12 ABC transporter, permease component BtuC
  btuD-cbiZ (GK2264): Vitamin B12 ABC transporter, ATPase component BtuD / Adenosylcobinamide amidohydrolase (EC 3.5.1.90)
  cbiB (GK2263): Adenosylcobinamide-phosphate synthase
  cobD (GK2262): L-threonine 3-O-phosphate decarboxylase (EC 4.1.1.81)
  cobU (GK2261): Adenosylcobinamide-phosphate guanylyltransferase (EC 2.7.7.62)
  cobS (GK2260): Cobalamin synthase
  cobC (GK2259): Alpha-ribazole-5'-phosphate phosphatase (EC 3.1.3.73)
  cobU2 (GK2258): Adenosylcobinamide-phosphate guanylyltransferase (EC 2.7.7.62)
  pduO (GK2257): Cob(I)alamin adenosyltransferase PduO (EC 2.5.1.17)
  cblT (GK2256): Substrate-specific component CblT of predicted B12-regulated ECF transporter for dimethylbenzimidazole
  cblS (GK2255): Predicted alpha-ribazole-5-phosphate synthase CblS for cobalamin biosynthesis
